seleno-amino acid detoxification and volatilization III (MetaCyc pathway; reactions matched in BKMS-react)

1. S-adenosyl-L-methionine + DL-selenocysteine = S-adenosyl-L-homocysteine + Se-methyl-DL-selenocysteine
   enzyme: thiol S-methyltransferase (EC 2.1.1.9) [Homo sapiens TMT1A, TMT1B; Mus musculus Tmt1b; Arabidopsis thaliana HOL2, HOL3]; homocysteine S-methyltransferase (EC 2.1.1.10) [Homo sapiens BHMT2; Mus musculus Bhmt2; Saccharomyces cerevisiae S288C MHT1, SAM4; Escherichia coli K-12 mmuM; Arabidopsis thaliana HMT-1, HMT-2, HMT3; Bacillus subtilis subsp. subtilis str. 168 ybgG, yitJ]; selenocysteine Se-methyltransferase (EC 2.1.1.280)
   note: natural substrates
   ids: KEGG R04931; MetaCyc RXN-11061; SABIO-RK 14321,14323; BRENDA BS389688,BS389723,BS400890
2. Se-methylselenocysteine + H2O = HSe(CH3) + pyruvate + NH3
   enzyme: cystathionine gamma-lyase (EC 4.4.1.1) [Homo sapiens CTH; Mus musculus Cth; Saccharomyces cerevisiae S288C CYS3; Arabidopsis thaliana DES1; Bacillus subtilis subsp. subtilis str. 168 mccB]; methionine gamma-lyase (EC 4.4.1.11) [Arabidopsis thaliana MGL]; cysteine-S-conjugate beta-lyase (EC 4.4.1.13) [Homo sapiens KYAT1, KYAT3; Mus musculus Kyat1, Kyat3; Saccharomyces cerevisiae S288C IRC7, STR3; Escherichia coli K-12 malY, metC; Arabidopsis thaliana At3g57050; Bacillus subtilis subsp. subtilis str. 168 patB, metC]
   note: The exact reaction or series of reactions leading to the formation of |FRAME: CPD-12006| remain to be elucidated. It is possible that a series of reactions involving first a |FRAME: CPD-13774| intermediate and then a methaneseleniol intermediate are required, similar to the enzymatic steps observed for dimethyldisulfide biosynthesis |CITS: [16307305]|.; natural substrates
   ids: KEGG R09366; MetaCyc RXN-11063; BRENDA BS412866
3. methaneselenol + oxidized electron carrier = dimethyl diselenide + reduced two electron carrier
   enzyme:  (EC SPONTANEOUS)
   note: It was shown by in vitro experiment that |FRAME: CPD-12006| is formed by the spontaneous oxidation of |FRAME: CPD-23339| |CITS: [Gabel-Jensen10]|.; natural substrates, generic
   ids: MetaCyc RXN-11042
Gene names in square brackets are Swiss-Prot proteins with that EC number.